Causal activity model. Organism: Xenopus tropicalis.

1. activity of rpsa [mutant phenotype: PMID 30337486]
   is causally upstream of or within spleen development [mutant phenotype: PMID 30337486]

2. activity of rpsa [mutant phenotype: PMID 30337486]
   is causally upstream of or within rRNA processing [mutant phenotype: PMID 30337486]

Gene products: rpsa

Model: XB-ART-55377. RPSA, a candidate gene for isolated congenital asplenia, is required for pre-rRNA processing and spleen formation in Xenopus. PMID: 30337486